Organism: Homo sapiens

Regulation collected from pathway and interaction resources:
1. Binding partners, no direction known: APP [HINT, InnateDB; PMID 21244100, 21832049]

Intercellular roles and location: intracellular
NetPath pathways: Thymic stromal lymphopoietin (TSLP)

Target: DDX55
Identifier: Q8NHQ9
Protein name: ATP-dependent RNA helicase DDX55